camalexin biosynthesis

Organism: Arabidopsis thaliana
Source: AraCyc 15.0

Identifier: CAMALEXIN-SYN
Pathway class: Indole Phytoalexin Biosynthesis
Evidence: experimental
References: PMID 15148388, 9046593, 16766671, 17073786

Summary:
Camalexin is the main phytoalexin in Arabidopsis. It is involved in plant defense and has cancer-preventive property. The accumulation of camalexin in Arabidopsis is induced by a variety of microorganisms including bacteria, fungi and oomycetes. 

Camalexin was previously proposed to be derived from indole-3-carboxaldehyde, independent of tryptophan. Recently, genetic evidence showed that camalexin is directly derived from tryptophan via indole-3-acetaldoxime, a branch point metabolite that also leads to the biosynthesis of secondary metabolites glucosinolates (glucosinolate biosynthesis from tryptophan) and the plant hormone IAA (IAA biosynthesis I). Double-mutants of CYP79B2 and CYP79B3 were devoid of camalexin [PMID 15148388]. Indole-3-acetaldoxime is consequently converted to indole-3-acetonitrile (IAN) by CYP71A13 [PMID 17573535]. 

In vivo feeding experiments suggested that the thiazole ring of camalexin is derived from cysteine [PMID 9046593]. The exact steps of the thiazole ring formation remained elusive until recently. In a metabolomics study, the IAN conjugate Cys(IAN) was found to be an intermediate of camalexin biosynthesis. The formation of Cys(IAN) possibly proceeds via intermediates γGluCYs(IAN)Gly and γGluCYs(IAN). Accumulation of these three compounds was detected in CYP71B15 mutants in an in vivo feeding experiment [PMID 19567707]. CYP71B15 was previously shown to catalyze the last step of camalexin biosynthesis, converting dihydrocamalexin (DHCA) to camalexin. CYP71B15 is a novel plant enzyme in that it is the only known cytochrome P450 in plants results in simultaneous decarboxylation and introduction of a C-C double bond [PMID 16766671]. More interestingly, CYP71B15 is recently found a multifunctional enzyme that also catalyzes the NADPH-dependent conversions of Cys(IAN) to DHCA [PMID 19567706]. During the conversion of one molecule Cys(IAN) to DHCA, one molecule of cyanide is released. In planta accumulation of cyanide may shut down the CYP P450 catalyzed camalexin biosynthesis process and thus cyanide is possibly detoxified via the cyanide detoxification pathway (cyanide detoxification). 

The biosynthetic pathway is coordinately induced, strictly localized to the site of pathogen infection [PMID 17073786].

Reactions in order:
1. L-tryptophan + oxygen + NADPH => N-hydroxy-L-tryptophan + NADP+ + H2O (RXN-12061)
   enzyme: L-tryptophan N-monooxygenase, encoded by CYP79B2 (AT4G39950.1); located in chloroplast; evidence: experimental, PMID 10922360
   enzyme: AT1G58265.1, encoded by AT1G58265.1; evidence: computational
   enzyme: L-tryptophan N-monooxygenase, encoded by AT4G39950.2, AT2G22330.2; evidence: computational
   enzyme: L-tryptophan N-monooxygenase, encoded by CYP79B3 (AT2G22330.1); evidence: experimental, PMID 12464638
2. N-hydroxy-L-tryptophan + oxygen + NADPH + H+ => N,N-dihydroxy-L-tryptophan + NADP+ + H2O (RXN-12062)
   enzyme: N-hydroxy-L-tryptophan monooxygenase, encoded by CYP79B2 (AT4G39950.1); located in chloroplast; evidence: experimental, PMID 10922360
   enzyme: AT1G58265.1, encoded by AT1G58265.1; evidence: computational
   enzyme: N-hydroxy-L-tryptophan N-monooxygenase, encoded by AT2G22330.2, AT4G39950.2; evidence: computational
   enzyme: N-hydroxy-L-tryptophan monooxygenase, encoded by CYP79B3 (AT2G22330.1); evidence: experimental, PMID 12464638
3. H+ + N,N-dihydroxy-L-tryptophan => (E)-indol-3-ylacetaldoxime + CO2 + H2O (RXN-12063; spontaneous)
   enzyme: N,N-dihydroxy-L-tryptophan decarboxylase, encoded by CYP79B3 (AT2G22330.1); evidence: experimental, PMID 12464638
   enzyme: N,N-dihydroxy-L-tryptophan carboxy-lyase, encoded by AT2G22330.2, AT1G58265.1, AT4G39950.2; evidence: computational
   enzyme: N,N-dihydroxy-L-tryptophan decarboxylase, encoded by CYP79B2 (AT4G39950.1); located in chloroplast; evidence: experimental, PMID 10922360
4. (E)-indol-3-ylacetaldoxime => indole-3-acetonitrile + H2O (EC 4.99.1.6; RXN-1403)
   enzyme: indoleacetaldoxime dehydratase, encoded by CYP71A12 (AT2G30750.1), AT3G48270.1, CYP71A18 (AT1G11610.2), AT4G20235.1, CYP71A15 (AT5G24950.1), AT3G48280.1, CYP71A19 (AT4G13290.1), CYP71A16 (AT5G42590.1), AT3G48290.2, AT3G48320.1, CYP71A14 (AT5G24960.1), CYP71A20 (AT4G13310.1), AT3G48310.1, AT4G20240.1; evidence: computational
   enzyme: indoleacetaldoxime dehydratase, encoded by CYP71A13 (AT2G30770.1); evidence: experimental, PMID 17573535
   enzyme: indole-3-acetaldoxime dehydratase, encoded by CYP71A13 (AT2G30770.1); evidence: experimental, PMID 17573535. Note: CYP71A13 is involved in camalexin biosynthesis. Camalexin level in CYP71A13 knock-out mutant plants was much lower than in wild type plants when infected with A. brassicicola. CYP71A13 was heterologous expression in E.coli. In vitro assay from spheroplasts of CYP71A13-expressing E.coli showed that CYP71A13 was capable to dehydrate indole acetaldoxime to indole-3-acetonitrile [[PMID 17573535]. The dehydration reaction is not a redox reaction and therefore not a typical P450-catalyzed reaction.
   enzyme: indole-3-acetaldoxime dehydratase, encoded by AT3G48300.2; evidence: computational
5. indole-3-acetonitrile + glutathione + an oxidized electron acceptor => 2-(glutathione-S-yl)-2-(1H-indol-3-yl)-acetonitrile + a reduced electron acceptor (EC 2.5.1; RXN-11663)
   no enzyme is linked to this step in the database
6. 2-(glutathione-S-yl)-2-(1H-indol-3-yl)-acetonitrile + H2O => 2-(glycylcystein-S-yl)-2-(1H-indol-3-yl)-acetonitrile + L-glutamate (EC 3.4.19; RXN-11664)
   no enzyme is linked to this step in the database
7. 2-(glycylcystein-S-yl)-2-(1H-indol-3-yl)-acetonitrile + H2O => 2-(cystein-S-yl)-2-(1H-indol-3-yl)-acetonitrile + glycine (EC 3.4.17; RXN-11665)
   no enzyme is linked to this step in the database
8. 2-(cystein-S-yl)-2-(1H-indol-3-yl)-acetonitrile + NADP+ => dihydrocamalexate + hydrogen cyanide + NADPH + 2 H+ (RXN-11666)
   enzyme: AT1G13080, encoded by AT1G13080.1; evidence: computational
   enzyme: AT3G26230, encoded by AT3G26230.1; evidence: computational
   enzyme: AT3G26200, encoded by AT3G26200.1; evidence: computational
   enzyme: AT3G26180, encoded by AT3G26180.1; evidence: computational
   enzyme: AT3G26150, encoded by AT3G26150.1; evidence: computational
   enzyme: dihydrocamalexate synthase, encoded by AT1G13090.2, AT3G26280.2; evidence: computational
   enzyme: AT3G26210, encoded by AT3G26210.1; evidence: computational
   enzyme: AT3G53300, encoded by AT3G53300.1; evidence: computational
   enzyme: AT5G35715, encoded by AT5G35715.1; evidence: computational
   enzyme: AT3G26160, encoded by AT3G26160.1; evidence: computational
   enzyme: AT3G26170, encoded by AT3G26170.1; evidence: computational
   enzyme: AT3G44250, encoded by AT3G44250.1; evidence: computational
   enzyme: AT1G13100, encoded by AT1G13100.1; evidence: computational
   enzyme: AT3G26190, encoded by AT3G26190.1; evidence: computational
   enzyme: AT3G26220, encoded by AT3G26220.1; evidence: computational
   enzyme: AT3G53280, encoded by AT3G53280.1; evidence: computational
   enzyme: AT3G26270, encoded by AT3G26270.1; evidence: computational
   enzyme: AT1G13110, encoded by AT1G13110.1; evidence: computational
   enzyme: dihydrocamalexate synthase, encoded by CYP71B15 (AT3G26830.1); Km 2-(cystein-S-yl)-2-(1H-indol-3-yl)-acetonitrile 29.2 µM; evidence: experimental, PMID 19567706
   enzyme: AT3G53290, encoded by AT3G53290.1; evidence: computational
9. dihydrocamalexate + NADP+ + H+ => camalexin + CO2 + NADPH + H+ (RXN-8275)
   enzyme: dihydrocamalexic acid decarboxylase, encoded by AT3G26190.1, AT1G13110.1, AT3G26220.1, AT3G53280.1, AT5G35715.1, AT3G26150.1, AT3G26270.1, AT3G26160.1, AT1G13080.1, AT3G26280.2, AT3G26230.1, AT1G13090.2, AT3G53290.1, AT3G26170.1, AT3G26180.1, AT3G26210.1, AT3G53300.1, AT3G26200.1, AT1G13100.1, AT3G44250.1; evidence: computational
   enzyme: dihydrocamalexic acid decarboxylase, encoded by CYP71B15 (AT3G26830.1); Km dihydrocamalexate 27 µM; evidence: experimental, PMID 16766671. Note: The Arabidopsis CYP71B15 catalyzes a NADPH-dependent decarboxylation of dihydrocamalexic acid to camalexin. The (S)-enantiomer of dihydrocamalexic acid is a better substrate than the (R)- enantiomer.

Genes (41): CYP79B2, AT1G58265, CYP79B3, CYP71A12, CYP71A26, CYP71A18, CYP71A28, CYP71A15, CYP71A25, CYP71A19, CYP71A16, CYP71A24, CYP71A21, CYP71A13, CYP71A14, CYP71A23, CYP71A20, CYP71A22, CYP71A27, CYP71B2, CYP71B24, CYP71B22, CYP71B20, CYP71B16, CYP71B28, CYP71B23, CYP71B31, CYP71B8, CYP71B17, CYP71B19, CYP71B38, CYP71B29, CYP71B21, CYP71B3, CYP71B5, CYP71B25, CYP71B7, PAD3, CYP71B4, CYP71B30P, GGT4
